MNXR177570: RXN-9749.c

Reaction: UDP (MNXM1102128) + 4-hydroxylamino-2,6-dinitrotoluene-3C-beta-D-glucoside (MNXM14764) + H(+) (MNXM1) = UDP-alpha-D-glucose (MNXM1364019) + 4-hydroxylamino-2,6-dinitrotoluene (MNXM1803)
Mass and charge balanced.
Compounds:
- UDP (MNXM1102128; chebi:58223), C9H11N2O12P2, charge -3, SMILES O=C1C=CN([C@@H]2O[C@H](COP(=O)([O-])OP(=O)([O-])[O-])[C@@H](O)[C@H]2O)C(=O)N1
- 4-hydroxylamino-2,6-dinitrotoluene-3C-beta-D-glucoside (MNXM14764; chebi:231526), C13H17N3O10, charge 0, SMILES CC1=C([N+](=O)[O-])C([C@@H]2O[C@H](CO)[C@@H](O)[C@H](O)[C@H]2O)=C(NO)C=C1[N+](=O)[O-]
- H(+) (MNXM1; mnx:PROTON), H, charge 1, SMILES [H+]
- UDP-alpha-D-glucose (MNXM1364019; chebi:58885), C15H22N2O17P2, charge -2, SMILES O=C1C=CN([C@@H]2O[C@H](COP(=O)([O-])OP(=O)([O-])O[C@H]3O[C@H](CO)[C@@H](O)[C@H](O)[C@H]3O)[C@@H](O)[C@H]2O)C(=O)N1
- 4-hydroxylamino-2,6-dinitrotoluene (MNXM1803; chebi:20408), C7H7N3O5, charge 0, SMILES CC1=C([N+](=O)[O-])C=C(NO)C=C1[N+](=O)[O-]

The same reaction in each source database:
- Rhea 80483: 4-hydroxylamino-2,6-dinitrotoluene + UDP-alpha-D-glucose = 4-hydroxylamino-2,6-dinitrotoluene-3C-beta-D-glucoside + UDP + H(+)
- ModelSEED rxn25808 (RXN-9749.c): 4-Hydroxylamino-2,6-dinitrotoluene + UDP-GLUCOSE = UDP + 4-HADNT C-glucoside
- ModelSEED rxn44944 (4-hydroxylamino-2,6-dinitrotoluene 3-C-glucosyltransferase): UDP-glucose + 4-Hydroxylamino-2,6-dinitrotoluene = UDP + 4-HADNT C-glucoside
